Organism: Thermotoga maritima (strain ATCC 43589 / DSM 3109 / JCM 10099 / NBRC 100826 / MSB8)

Member: L-Ala-D/L-Glu epimerase, gene TM_0006, UniProt Q9WXM1, EC 5.1.1.20
  L-alanyl-L-glutamate = L-alanyl-D-glutamate [RHEA:28394] PMID:11747447, PMID:19000819
  Cofactors: Mg(2+)

Pathway: peptidoglycan degradation (cell wall degradation) in Thermotoga maritima (strain ATCC 43589 / DSM 3109 / JCM 10099 / NBRC 100826 / MSB8).
